Model of proAIIb interactions with the calnexin cycle
αIIbβ3 biogenesis is controlled by engagement of αIIb in the calnexin cycle via the N15-linked glycan. W. Beau Mitchell, et al. Blood. 2006 Apr 1;107(7):2713-2719. PMC1895385, F7

Model of pro-αIIb interactions with the calnexin cycle. (A) The core N-linked glycan, Glc3Man9GlcNAc2, is attached to the Asn at position 15 (N15) of pro-αIIb during translocation into the ER.(B) The glucosidases I and II (Gluc I + II) cleave off the glucose moieties, forming Glc1Man9GlcNAc2, which is the glycan form recognized by calnexin (CNX). (C) Pro-αIIb remains bound to calnexin until the third glucose moiety is cleaved off by glucosidase II. (D) The glycan formed by removal of the third glucose, Man9GlcNAc2, is a substrate for UDP-glucose:glycoprotein glucosyltransferase (UGGT), which then reattaches a glucose moiety, recreating the Glc1Man9GlcNAc2. Because incompletely folded glycoproteins (shown as squiggle) are substrates for UGGT, partially folded pro-αIIb subunits cycle between calnexin and UGGT, which provides additional time to achieve its native fold. There are 2 exits from the cycle: (E) Pro-αIIb may achieve its native fold (shown as spiral), at which point it is no longer a substrate for UGGT, and thus continues on the biogenesis pathway to complex formation with β3, or (F) the slowly active mannosidase I (Man I) may cleave the terminal mannose from the middle branch of the glycan, creating the structural signal that targets pro-αIIb to the proteasome for degradation via binding to the mannosidase-like protein EDEM and retrotranslocation out of the ER (not shown). Of note is the finding that proteasomal degradation of pro-αIIb continues at the normal rate in the presence of glucosidase inhibitors; thus pro-αIIb may proceed directly from step A to step F, without interaction with calnexin.

Automatic matches of the figure's words to Homo sapiens gene names (unchecked): PSMA1, PSMA2, PSMA3, PSMA4, PSMA5, PSMA6, PSMA7, PSMA8, PSMB1, PSMB10, PSMB2, PSMB3, PSMB4, PSMB5, PSMB6, PSMB7, PSMB8, PSMB9, PSMC1, PSMC2, PSMC3, PSMC4, PSMC5, PSMC6, PSMD1, PSMD10, PSMD11, PSMD12, PSMD13, PSMD14, PSMD2, PSMD3, PSMD4, PSMD5, PSMD6, PSMD7, PSMD8, PSMD9, PSME1, PSME2, PSME3, PSMF1, SEM1, USP5, FAM168B, GBA1, GBA1LP, GBA3, CANX, UGGT1, UGGT2
